MNXR121269: reaction in the MetaNetX namespace

Reaction: diphosphate (MNXM11) + a [DNA ligase]-N6-(5'-adenylyl)-L-lysine (MNXM162645) + H(+) (MNXM1) = an [RNA ligase]-L-lysine (MNXM163736) + ATP (MNXM3)
Mass and charge balanced.

The same reaction in each source database:
- MetaCyc RXN-17925: ATP + an [RNA ligase]-L-lysine => a [DNA ligase]-N6-(5'-adenylyl)-L-lysine + diphosphate + H+
